MNXR177527: 3-hydroxystearoyl-[acyl-carrier protein] dehydratase

Reaction: O-(S-3R-hydroxyoctadecanoylpantetheine-4'-phosphoryl)-L-serine residue (MNXM12849) = (2E)-Octadecenoyl-[acp] (MNXM728719) + H2O (WATER)
Not balanced or not checked.
Compounds:
- O-(S-3R-hydroxyoctadecanoylpantetheine-4'-phosphoryl)-L-serine residue (MNXM12849; chebi:78488), C32H59N3O10PS*2, charge -1, SMILES [*]N[C@@H](COP(=O)([O-])OCC(C)(C)[C@@H](O)C(=O)NCCC(=O)NCCSC(=O)C[C@H](O)CCCCCCCCCCCCCCC)C([*])=O
- (2E)-Octadecenoyl-[acp] (MNXM728719; seedM:cpd14940)
- H2O (WATER; mnx:WATER), H2O, charge 0, SMILES [H]O[H]
EC numbers: 4.2.1.59 (3-hydroxyacyl-[acyl-carrier-protein] dehydratase)

The same reaction in each source database:
- ModelSEED rxn25719 (3-hydroxystearoyl-[acyl-carrier protein] dehydratase; RXN-9634.c): R-3-hydroxystearoyl-ACPs = H2O + (2E)-Octadecenoyl-[acp]
